# phosphatidylethanolamine ethanolaminephosphohydrolase
KEGG reaction R02052

Equation
Phosphatidylethanolamine + H2O <=> 1,2-Diacyl-sn-glycerol + Ethanolamine phosphate

Compounds
  H2O (C00001, H2O)
  Ethanolamine phosphate (C00346, C2H8NO4P)
  Phosphatidylethanolamine (C00350, C7H12NO8PR2)
  1,2-Diacyl-sn-glycerol (C00641, C5H6O5R2)

Substrate-product pairs
  Phosphatidylethanolamine / 1,2-Diacyl-sn-glycerol (RC00017)
  Ethanolamine phosphate / Phosphatidylethanolamine (RC00425)

Pathways
  Glycerophospholipid metabolism (map00564)
  Biosynthesis of secondary metabolites (map01110)

Enzymes
  phospholipase C (EC 3.1.4.3)
  phosphatidylethanolamine phospholipase C (EC 3.1.4.62)

Orthologs
  phospholipase C (plc, K01114): Arabidopsis NPC1, NPC2, NPC4, NPC5, NPC6
  sphingomyelin synthase / ceramide phosphoethanolamine synthase / phosphatidylethanolamine phospholipase C (SGMS, K04714): human SGMS2, SGMS1
  phospholipase C / alpha-toxin (plc, cpa, K16619)
  ceramide phosphoethanolamine synthase / phosphatidylethanolamine phospholipase C (SAMD8, K22697): human SAMD8

Cross-references
  RHEA: 78954
